# Periplasmic trehalase (treA, b1197, UniProt P13482); also called Alpha,alpha-trehalase, Alpha,alpha-trehalose glucohydrolase

Organism: Escherichia coli K-12 MG1655
EC: 3.2.1.28
Location: Periplasm
General function: Involved in catalytic activity
Specific function: Provides the cells with the ability to utilize trehalose at high osmolarity by splitting it into glucose molecules that can subsequently be taken up by the phosphotransferase-mediated uptake system

## Pathways
Secondary metabolites: Trehalose Biosynthesis and Metabolism (PW000968); Starch and sucrose metabolism (PW000941)

## Reactions
Water + Trehalose => 2 D-Glucose (PMID 21988831)
Trehalose + Water <=> 2 D-Glucose (R00010)

## Metabolites
alpha-D-Glucose; b-D-Glucose; D-Glucose; Trehalose; Water; α,α-trehalose

## Gene Ontology
Function: alpha,alpha-trehalase activity; catalytic activity; hydrolase activity; hydrolase activity, acting on glycosyl bonds; hydrolase activity, hydrolyzing O-glycosyl compounds; trehalase activity
Process: carbohydrate metabolic process; disaccharide metabolic process; metabolic process; oligosaccharide metabolic process; primary metabolic process; trehalose metabolic process

## References
PMID 9278503, PMID 2820965, PMID 2671658, PMID 16738553, PMID 8905232, PMID 1710760